Reaction: sitosterol + NADP(+) = Isofucosterol + NADPH
Not balanced or not checked.

The same reaction in each source database:
- ModelSEED: NADPH + H+ + Isofucosterol = NADP + Sitosterol

Names: R07488; Delta(24)-sterol reductase
EC numbers: 1.3.1.72 (Delta(24)-sterol reductase)
Source identifiers: ModelSEED rxn07319
MetaNetX MNXR149945
